A role for exosomes in the constitutive and stimulus-induced ectodomain cleavage of L1 and CD44
A role for exosomes in the constitutive and stimulus-induced ectodomain cleavage of L1 and CD44. Alexander Stoeck, et al. Biochem J. 2006 Feb 1;393(Pt 3):609-618. PMC1360713, F7

Cleavage of L1 can be triggered by PMA and proceeds predominantly at the cell surface, leading to a rapid increase of soluble L1 in the extracellular space. This cleavage is mediated by ADAM17. A second pathway of cleavage is initiated in endosomes/MVBs and is triggered by calcium influx. This causes enhanced cleavage and release of L1 in the form of exosomes. After exosome release from the cell, further cleavage can also occur. Enhanced cleavage and release are also seen in response to MCD and APMA (not shown). Cleavage in exosomes is predominantly mediated by ADAM10. ER, endoplasmic reticulum, TGN, trans-Golgi network.

Possible Homo sapiens genes, matched automatically to the figure's text: TG, ADAM10, ADAM17
